Relations of Homo sapiens PIGK in Comparative Toxicogenomics Database, through Pathway Commons
This database curates links between chemicals and genes. Its gene-to-gene pairs are inferred by rule, often only because both genes are linked to the same chemical, so the cited papers may not show a direct effect.

PIGK is affected by 2,3,7,8-tetrachlorodibenzodioxine [PMID 11007951, 34747641]; CGP 52608 [PMID 28238834]; Gold [PMID 25523186]; Lactic Acid [PMID 30851411]; N(alpha)-methyl-L-tryptophan [PMID 31054353]; Selenium [PMID 19244175]; aflatoxin M1 [PMID 30928695]; all-trans-retinoic acid [PMID 23724009]; aristolochic acid A [PMID 33212167]; benzo[a]pyrene [PMID 20064835]; benzo[a]pyrene diol epoxide I [PMID 26238291]; bisphenol A [PMID 34186270]; copper(II) sulfate [PMID 19549813]; cycloheximide [PMID 11007951]; cyclosporin A [PMID 20106945, 27989131]; dicrotophos [PMID 28302478]; doxorubicin [PMID 29803840]; formaldehyde [PMID 23649840]; methylmercury chloride [PMID 28001369]; paracetamol [PMID 22230336, 29067470]; thapsigargin [PMID 22378314]; tunicamycin [PMID 22378314]; valproic acid [PMID 23179753, 25979313, 29154799]; vorinostat [PMID 27188386].
PIGK is in a complex with RORA.